Automatic matches of the figure's words to Homo sapiens gene names (unchecked): ATM, PIDD1, CRADD, IKBKG, TP53, BBC3, BAX, CHUK, IKBKB, NFKB1, NFKB2, REL, RELA, RELB

Caption: PIDD mediates NF-κB activation in response to DNA damage. Upon DNA damage, genotoxic stress is detected by PIDD, which causes its nuclear translocation and/or retention, allowing PIDD to accumulate in the nucleus and interact with RIP1 and NEMO, both of which are already present in the nucleus. NEMO sumoylation and RIP1 modification then ensue. In parallel, genotoxic stress can also activate protein kinase ATM, which phosphorylates sumoylated NEMO, leading to ubiquitination, nuclear export of NEMO, and subsequent IKK activation in the cytoplasm. ATM then cause cell-cycle arrest by activation of the p53 pathway and eventually repair of the damaged DNA. However, excessive DNA damage activates an apoptotic program to avoid possible cellular transformation. In addition to PIDD, DNA-damage-induced p53 transcriptional activity also leads to the induction of proapoptotic genes such as Bax, Puma, or Noxa. Transcription of PIDD and consequent activation of caspase-2, together with the activation of the other p53-dependent proapoptotic genes, eventually lead apoptosis. p53 can also indirectly activate PIDD and PIDD, thus acts as a molecular switch between survival or apoptosis, with the final outcome probably governed by the levels of damage.
Paper: The Role of Caspase-2 in Regulating Cell Fate. Vasanthy Vigneswara, et al. Cells. 2020 May;9(5):1259. PMC7290664, F8
Pathway figure: PIDD mediates NFKB activation in response to DNA damage
